Left side:
- a 1,2-diacyl-sn-glycero-3-phosphoethanolamine [1,2-diacyl-sn-glycero-3-phosphoethanolamine zwitterion]: CHEBI:64612; formula C7H12NO8PR2, charge 0; SMILES [1*]C(=O)OC[C@H](COP(=O)([O-])OCC[NH3+])OC([2*])=O
- H2O [water]: CHEBI:15377; formula H2O, charge 0; SMILES O
Right side:
- a 1-acyl-sn-glycero-3-phosphoethanolamine [1-acyl-sn-glycero-3-phosphoethanolamine zwitterion]: CHEBI:64381; formula C6H13NO7PR, charge 0; SMILES [1*]C(=O)OC[C@@H](O)COP(=O)([O-])OCC[NH3+]
- a fatty acid [fatty acid anion]: CHEBI:28868; formula CO2R, charge -1; SMILES *C(=O)[O-]
- H(+) [hydron]: CHEBI:15378; formula H, charge 1; SMILES [H+]
Reaction SMILES (left to right): [1*]C(=O)OC[C@H](COP(=O)([O-])OCC[NH3+])OC([2*])=O.[H]O[H]>>[1*]C(=O)OC[C@@H](O)COP(=O)([O-])OCC[NH3+].*C(=O)[O-].[H+]
Status: approved, chemically balanced.

Enzymes curated in Swiss-Prot (20 proteins, 8 organisms):
- Bos taurus (Bovine): PLA2G2A, Phospholipase A2, membrane associated (Q56JZ2; physiological direction left-to-right; by similarity); PLA2G15, Lysosomal phospholipase A and acyltransferase (Q8WMP9; physiological direction left-to-right; experimental; PMID:9525960)
- Homo sapiens (Human): PLA2G2A, Phospholipase A2, membrane associated (P14555; physiological direction left-to-right; experimental; PMID:10455175, PMID:10681567); PLA2G15, Lysosomal phospholipase A and acyltransferase (Q8NCC3; physiological direction left-to-right; by similarity); PNPLA8, Calcium-independent phospholipase A2-gamma (Q9NP80; physiological direction left-to-right; experimental; PMID:15695510, PMID:18171998); PLA2G2E, Group IIE secretory phospholipase A2 (Q9NZK7; experimental; PMID:10681567); PLA2G2D, Group IID secretory phospholipase A2 (Q9UNK4; physiological direction left-to-right; experimental; PMID:10455175)
- Oryctolagus cuniculus (Rabbit): PLA2G2A, Phospholipase A2, membrane associated (P14422; physiological direction left-to-right; experimental; PMID:2668261); PNPLA8, Calcium-independent phospholipase A2-gamma (Q5XTS1; physiological direction left-to-right; by similarity)
- Rattus norvegicus (Rat): Pnpla8, Calcium-independent phospholipase A2-gamma (D3ZRC4; physiological direction left-to-right; by similarity); Pla2g2a, Phospholipase A2, membrane associated (P14423; physiological direction left-to-right; experimental; PMID:3356705); Pla2g15, Lysosomal phospholipase A and acyltransferase (Q675A5; physiological direction left-to-right; by similarity)
- Saccharomyces cerevisiae (strain ATCC 204508 / S288c) (Baker's yeast): LPL1, Lipid droplet phospholipase 1 (Q08448; physiological direction left-to-right; experimental; PMID:25014274)
- Canis lupus familiaris (Dog) (Canis familiaris): PLA2G15, Lysosomal phospholipase A and acyltransferase (Q6XPZ3; physiological direction left-to-right; by similarity)
- Cavia porcellus (Guinea pig): PLA2G2A, Phospholipase A2, membrane associated (P47711; physiological direction left-to-right; by similarity)
- Mus musculus (Mouse): Pla2g2a, Phospholipase A2, membrane associated (P31482; physiological direction left-to-right; by similarity); Pnpla8, Calcium-independent phospholipase A2-gamma (Q8K1N1; physiological direction left-to-right; by similarity); Pla2g15, Lysosomal phospholipase A and acyltransferase (Q8VEB4; physiological direction left-to-right; by similarity); Pla2g2e, Group IIE secretory phospholipase A2 (Q9QUL3; by similarity); Pla2g2d, Group IID secretory phospholipase A2 (Q9WVF6; physiological direction left-to-right; by similarity)

Literature: PMID:16617059, PMID:8300559, PMID:15695510, PMID:18171998, PMID:21880860, PMID:9442064, PMID:25014274, PMID:9525960, PMID:10455175

These participants make up RHEA:44604: a 1,2-diacyl-sn-glycero-3-phosphoethanolamine + H2O = a 1-acyl-sn-glycero-3-phosphoethanolamine + a fatty acid + H(+)
Specific form of: a glycerophospholipid + H2O = a 1-acyl-sn-glycero-3-phospholipid + a fatty acid + H(+) (RHEA:67420)
General form of 4 reaction(s):
- 1-acyl-2-(9Z,12Z)-octadecadienoyl-sn-glycero-3-phosphoethanolamine + H2O = a 1-acyl-sn-glycero-3-phosphoethanolamine + (9Z,12Z)-octadecadienoate + H(+) (RHEA:40639)
- 1-acyl-2-(5Z,8Z,11Z,14Z)-eicosatetraenoyl-sn-glycero-3-phosphoethanolamine + H2O = a 1-acyl-sn-glycero-3-phosphoethanolamine + (5Z,8Z,11Z,14Z)-eicosatetraenoate + H(+) (RHEA:40647)
- 1-hexadecanoyl-2-(9Z-octadecenoyl)-sn-glycero-3-phosphoethanolamine + H2O = 1-hexadecanoyl-sn-glycero-3-phosphoethanolamine + (9Z)-octadecenoate + H(+) (RHEA:40911)
- 1,2-dihexadecanoyl-sn-glycero-3-phosphoethanolamine + H2O = 1-hexadecanoyl-sn-glycero-3-phosphoethanolamine + hexadecanoate + H(+) (RHEA:62100)
